microRNA: hsa-miR-3650
Species: Mus musculus
Database: miRTarBase
Content: experimentally tested microRNA to target interactions; genes are those of the organism named

Weak evidence from HITS-CLIP聽, PMID 24038734 (1):
Entpd4
